Miga2 (MGI:MGI:1922035)
Organism: Mus musculus
Type: Gene Ontology causal activity model

Annotated activities:
- Miga2 acts causally upstream of or within bone development [mutant phenotype: PMID 22876197]